Signalling family: DESMOSOME signalling
Organism: Mus musculus
Source: CellChatDB v2

Ligand -> receptor pairs (+ joins subunits):
- Dsc1 -> Dsg1c (cell-cell contact; PMID 27298358)
- Dsc1 -> Dsg2 (cell-cell contact; PMID 27298358)
- Dsc2 -> Dsg1c (cell-cell contact; PMID 27298358)
- Dsc2 -> Dsg2 (cell-cell contact; PMID 27298358)
- Dsg1c -> Dsc3 (cell-cell contact; PMID 27298358)
- Dsg2 -> Dsc3 (cell-cell contact; PMID 27298358)
- Dsc1 -> Dsg3 (cell-cell contact; PMID 27298358)
- Dsc1 -> Dsg4 (cell-cell contact; PMID 27298358)
- Dsc2 -> Dsg3 (cell-cell contact; PMID 27298358)
- Dsc2 -> Dsg4 (cell-cell contact; PMID 27298358)
- Dsc3 -> Dsg3 (cell-cell contact; PMID 27298358)
- Dsc3 -> Dsg4 (cell-cell contact; PMID 27298358)

Ligand-side genes: Dsc1 (Desmocollin-1); Dsc2 (Desmocollin-2); Dsc3 (Desmocollin-3); Dsg1c (Desmoglein-1-gamma); Dsg2 (Desmoglein-2)
Receptor genes: Dsc3 (Desmocollin-3); Dsg1c (Desmoglein-1-gamma); Dsg2 (Desmoglein-2); Dsg3 (Desmoglein-3); Dsg4 (Desmoglein-4)